Pathway figure: Molecular and hormonal pathways contributing to insulin resistance in gestational diabetes
Paper: Cellular and Molecular Pathophysiology of Gestational Diabetes. Johnatan Torres-Torres, et al. Int J Mol Sci. 2024 Nov;25(21). PMC11546748, F2
Automatic matches of the figure's words to Homo sapiens gene names (unchecked): MTOR, PDK1, IL6, IL18, CCL2

Caption: Molecular and hormonal pathways contributing to insulin resistance in gestational diabetes. (A) Produced by the placenta, Human Placental Lactogen (hPL) levels increase during pregnancy, promoting lipolysis and reducing maternal glucose uptake by inhibiting insulin action. This ensures glucose availability for the fetus but also contributes to insulin resistance by inducing serine phosphorylation of IRS-1, disrupting downstream signaling pathways essential for glucose uptake. (B) Elevated cortisol levels in GD enhance gluconeogenesis and lipolysis, increasing blood glucose and free fatty acids. These free fatty acids activate Protein Kinase C (PKC), which further promotes serine phosphorylation of IRS-1, exacerbating insulin resistance. (C) Dysfunctional mitochondria in GD produce excess reactive oxygen species (ROS), leading to oxidative stress. This oxidative damage further impairs insulin signaling by promoting aberrant serine phosphorylation of IRS-1, contributing to metabolic disturbances. (D) Cytokines such as TNF-α, IL-6, IL-18, and leptin, secreted by adipocytes and immune cells, activate stress kinases (JNK and IKK). These kinases further inhibit insulin signaling by promoting serine phosphorylation of IRS-1, linking chronic inflammation with impaired glucose uptake. (E) Overactivation of the mTOR pathway in GD, partly due to reduced adiponectin levels, leads to increased serine phosphorylation of IRS-1, disrupting insulin signaling. This pathway also impacts cellular growth and autophagy, exacerbating metabolic dysregulation. (F) Klotho, a protein overexpressed in trophoblastic cells in GD, interferes with normal insulin signaling by promoting serine phosphorylation of IRS-1. This disruption reduces PI3K and Akt activation, impairing glucose uptake and contributing to hyperglycemia
